Relations of Homo sapiens SUPT20HL1 in Comparative Toxicogenomics Database, through Pathway Commons

SUPT20HL1 is affected by bisphenol A [PMID 31715268]; valproic acid [PMID 29154799].